Reaction: 2 AH2 (MNXM1102421) + all-trans-4,4'-diaponeurosporene (MNXM729587) + 2 O2 (MNXM735438) = 2 A (MNXM35) + 4,4'-diaponeurosporenal (MNXM6856) + 3 H2O (WATER)
Not balanced or not checked.
Compounds:
- AH2 (MNXM1102421; seedM:cpd11610)
- all-trans-4,4'-diaponeurosporene (MNXM729587; chebi:62743), C30H42, charge 0, SMILES CC(C)=C/C=C/C(C)=C/C=C/C(C)=C/C=C/C=C(C)/C=C/C=C(\C)CCC=C(C)C
- O2 (MNXM735438; chebi:15379), O2, charge 0, SMILES O=O
- A (MNXM35; chebi:13193), H4*, charge 0, SMILES [H][*]([H])([H])[H]
- 4,4'-diaponeurosporenal (MNXM6856; chebi:79065), C30H40O, charge 0, SMILES CC(C)=CCC/C(C)=C/C=C/C(C)=C/C=C/C=C(C)/C=C/C=C(C)/C=C/C=C(\C)C=O
- H2O (WATER; mnx:WATER), H2O, charge 0, SMILES [H]O[H]

The same reaction in each source database:
- ModelSEED: 2 O2 + 2 AH2 + 4,4'-Diaponeurosporene = 3 H2O + 2 A + 4,4'-Diaponeurosporen-4-al

Names: 4,4'-diaponeurosporene,AH2:oxygen 4-oxidoreductase; R09727; diapolycopene oxygenase
EC numbers: 1.14.99.44 (diapolycopene oxygenase)
Source identifiers: ModelSEED rxn16575
MetaNetX MNXR190379
